Reaction: UDP + Sulfoquinovosyldiacylglycerol (n-C18 0) = UDP-alpha-D-6-sulfoquinovose + 1,2-dioctadecanoylglycerol + H2O
Not balanced or not checked.
Compounds:
- UDP (MNXM1102128; chebi:58223), C9H11N2O12P2, charge -3, SMILES O=C1C=CN([C@@H]2O[C@H](COP(=O)([O-])OP(=O)([O-])[O-])[C@@H](O)[C@H]2O)C(=O)N1
- Sulfoquinovosyldiacylglycerol (n-C18 0) (MNXM147313; biggM:sqdg180)
- UDP-alpha-D-6-sulfoquinovose (MNXM3379; chebi:60009), C15H21N2O19P2S, charge -3, SMILES O=C1C=CN([C@@H]2O[C@H](COP(=O)([O-])OP(=O)([O-])O[C@H]3O[C@H](CS(=O)(=O)[O-])[C@@H](O)[C@H](O)[C@H]3O)[C@@H](O)[C@H]2O)C(=O)N1
- 1,2-dioctadecanoylglycerol (MNXM4217; chebi:234601), C39H76O5, charge 0, SMILES CCCCCCCCCCCCCCCCCC(=O)OCC(CO)OC(=O)CCCCCCCCCCCCCCCCC
- H2O (WATER; mnx:WATER), H2O, charge 0, SMILES [H]O[H]

The same reaction in each source database:
- BiGG: H+ + UDP C9H11N2O12P2 + Sulfoquinovosyldiacylglycerol (n-C18 0) = 1,2-Diacyl-sn-glycerol (dioctadecanoyl, n-C18:0) + H2O H2O + UDP-6-sulfoquinovose

Names: Sulfoquinovosyltransferase (n-C18 0)

Source identifiers: BiGG SQD2_180
MetaNetX MNXR104509
